prostaglandin J2 = Delta(12)-prostaglandin J2
Rhea reaction RHEA:53548

Left side:
- prostaglandin J2 [prostaglandin J2(1−)]: CHEBI:133396; formula C20H29O4, charge -1; SMILES CCCCC[C@H](O)/C=C/[C@H]1C(=O)C=C[C@@H]1C/C=C\CCCC(=O)[O-]
Right side:
- Delta(12)-prostaglandin J2 [13,14-dihydro-Δ12-prostaglandin J2(1−)]: CHEBI:133424; formula C20H29O4, charge -1; SMILES CCCCC[C@H](O)C/C=C1/C(=O)C=C[C@@H]1C/C=C\CCCC(=O)[O-]
Reaction SMILES (left to right): CCCCC[C@H](O)/C=C/[C@H]1C(=O)C=C[C@@H]1C/C=C\CCCC(=O)[O-]>>CCCCC[C@H](O)C/C=C1/C(=O)C=C[C@@H]1C/C=C\CCCC(=O)[O-]
Status: approved, chemically balanced.
Cross-references: Reactome R-HSA-2161563.5

Literature: PMID:20014793, PMID:11786541
